Decrease, Sonic Hedgehog second messenger production leads to Apoptosis
Key event relationship 2957, AOP-Wiki
Upstream event: Decrease, Sonic Hedgehog second messenger production
Downstream event: Apoptosis

Part of:
- Decrease, GLI1/2 target gene expression leads to orofacial clefting (AOP 491)